Organism: Escherichia coli O17:K52:H18 (strain UMN026 / ExPEC)

Sub-pathway: D-glycero-alpha-D-manno-heptose 7-phosphate and D-glycero-beta-D-manno-heptose 7-phosphate from sedoheptulose 7-phosphate
Step 1 of 1: Phosphoheptose isomerase, gene gmhA (ECUMN_0243), UniProt B7N8A8, EC 5.3.1.28
  2 D-sedoheptulose 7-phosphate = D-glycero-alpha-D-manno-heptose 7-phosphate + D-glycero-beta-D-manno-heptose 7-phosphate [RHEA:27489]
  Cofactors: Zn(2+)
  Location: Cytoplasm
  Evidence for the pathway: by sequence model

Pathway: D-glycero-D-manno-heptose 7-phosphate biosynthesis (carbohydrate biosynthesis) in Escherichia coli O17:K52:H18 (strain UMN026 / ExPEC).
